Possible mechanisms of ethylene-GA crosstalk revealed by the analysis of the gai eto2-1 double mutant
Novel mechanisms of ethylene-gibberellin crosstalk revealed by the gai eto2-1 double mutant. Liesbeth De Grauwe, et al. Plant Signal Behav. 2008 Dec;3(12):1113-1115. PMC2634472, F1

Possible mechanisms of ethylene-GA crosstalk revealed by the analysis of the gai eto2-1 double mutant. Arrows represent the influences of ethylene on the GA-biosynthesis and signaling and the effect of GA on its own signaling and on the ethylene-biosynthesis (by influencing ACS stability). Dotted lines represent hypothetic modes of regulation, yet to be proven. Ub indicates addition of ubiquitin units to label ACS5 for degradation. Degradation of ACS5 can either be regulated through the ETO1-CUL3 complex; or by yet unknown pathways (indicated by ?), which might be affected by CK and/or GA. Besides the suggested GA-specific pathway, GA may also influence the ETO1/CUL3 pathway in a CK-independent way or counteract the inhibitory action of CK on the ETO1/CUL3 dependent and independent pathways. Ethylene itself might be involved in the degradation/stabilization of the DELLA-proteins, either through a direct effect on the DELLA-proteins or through an effect on the SCFSLY1/2 F-box proteins.
